Prp8 binding protein
KEGG ortholog K12857
Symbol: SNRNP40, PRP8BP

Pathways
* Spliceosome (map03040)

Functional classification
* KEGG Orthology (KO) > Brite Hierarchies > Protein families: genetic information processing > Spliceosome
* Spliceosome > Complex B > U4/U6.U5 tri-snRNP components > U5 snRNP specific factors
* Spliceosome > Complex C > U4/U6.U5 tri-snRNP components > U5 SnRNP specific factors

Genes in model organisms
* Homo sapiens (human): SNRNP40
* Mus musculus (house mouse): Snrnp40
* Drosophila melanogaster (fruit fly): CG3436
* Caenorhabditis elegans (nematode): snrp-40.2, snrp-40.1
* Arabidopsis thaliana (thale cress): AT2G43770
* Rattus norvegicus (rat): Snrnp40
* Danio rerio (zebrafish): snrnp40
* Schizosaccharomyces pombe (fission yeast): spf38
* Oryza sativa japonica (Japanese rice): 4341706

References
* Achsel T et al. The human U5-220kD protein (hPrp8) forms a stable RNA-free complex with several U5-specific proteins, including an RNA unwindase, a homologue of ribosomal elongation factor EF-2, and a novel WD-40 protein. Mol Cell Biol 18:6756-66 (1998) PMID:9774689
